Reaction: H2O + N-Hexanoyl-L-homoserine lactone <-> N-Hexanoyl-L-homoserine (SABIO-RK)
MetaNetX Reaction: MNXR132168

Bacillus sp.: quorum-quenching N-acyl-homoserine lactonase (EC 3.1.1.81), aiiA (Q9L8R8). Source: Specificity and enzyme kinetics of the quorum-quenching N-Acyl homoserine lactone lactonase (AHL-lactonase) (PMID 14734559).
  - H2O + N-Hexanoyl-L-homoserine lactone => N-Hexanoyl-L-homoserine; rate law Michaelis-Menten; recombinant; pH 7.4, 22 °C; concentration(unknown compound) 1e-06 M, concentration(N-Hexanoyl-L-homoserine lactone) 0.0003 to 0.02 M, Km(N-Hexanoyl-L-homoserine lactone) 0.00383 M, kcat 35.67 s^-1, kcat/Km(N-Hexanoyl-L-homoserine lactone) 9310 M^-1 s^-1
Bacillus thuringiensis: quorum-quenching N-acyl-homoserine lactonase (EC 3.1.1.81), aiiA (A3FJ64). Source: Mechanism of the quorum-quenching lactonase (AiiA) from Bacillus thuringiensis. 2. Substrate modeling and active site mutations (PMID 18627130).
  - H2O + N-Hexanoyl-L-homoserine lactone => N-Hexanoyl-L-homoserine; cofactor Zn2+
  - N-Hexanoyl-L-homoserine lactone + H2O => N-Hexanoyl-L-homoserine; cofactor Co2+
  - H2O + N-Hexanoyl-L-homoserine lactone => N-Hexanoyl-L-homoserine; cofactor Co2+